Relations of Homo sapiens 2,5-diamino-6-ribosylamino-4(3H)pyrimidinone 5'-triphosphate in Recon X, through Pathway Commons
The pairs below are inferred automatically from reactions and complexes. Any citations are for those, not for the pair itself.

2,5-diamino-6-ribosylamino-4(3H)pyrimidinone 5'-triphosphate is produced from formamidopyrimidine nucleoside triphosphate [PMID 10727395].
2,5-diamino-6-ribosylamino-4(3H)pyrimidinone 5'-triphosphate is used to produce formamidopyrimidine nucleoside triphosphate [PMID 10727395].
2,5-diamino-6-ribosylamino-4(3H)pyrimidinone 5'-triphosphate reacts with formate [PMID 10727395].